Regulon: LexA regulon
Organism: Shewanella sediminis HAW-EB3
Source: RegPrecise 3
Regulator type: Transcription factor
Regulation mode: repressor
Size: 14 genes in 9 operons
Method: comparative genomics reconstruction; positions are relative to the first gene's start codon
Biological process: SOS response
Effector: DNA damage
Regulator family: LexA
Regulator locus tag: Ssed_0200
Regulog: LexA - Shewanellaceae

Regulated operons:
- umuD-umuC. Site: TACTGTATATTTATACAGTA at -39 (score 6.1). Genes: umuD (Ssed_2172): DNA polymerase V, subunit UmuD; umuC (Ssed_2171): DNA polymerase V, subunit UmuC.
- recA. Site: TACTGTATGATTGTACAGTA at -135 (score 5.6). Genes: recA (Ssed_1300): Recombinase A.
- lexA-sulA. Sites: TACTGTATATACTAACAGTT at -45 (score 5.6); TACTGTATAGAAAGACAGGA at -26 (score 5). Genes: lexA (Ssed_0200): SOS-response repressor and protease LexA (EC 3.4.21.88); sulA (Ssed_0199): Cell division inhibitor sulA.
- topB. Site: TACTGGTAATTTATACAGTG at -38 (score 5.4). Genes: topB (Ssed_1658): DNA topoisomerase III (EC 5.99.1.2).
- recN. Sites: TACTGTATATAAAATCAGTA at -62 (score 5.8); TACTGTTTAAAAACACAGTA at -40 (score 5.5). Genes: recN (Ssed_1281): DNA repair protein RecN.
- dinG-SO1818-SO1817. Site: CACTGTTATTATGTACAGCT at -36 (score 5.1). Genes: dinG (Ssed_1566): ATP-dependent helicase DinG/Rad3; SO1818 (Ssed_1565): protein of unknown function DUF81; SO1817 (Ssed_1564): Primosomal replication protein N prime-like protein.
- yebG-yebR. Site: AACTGTATATAAAAACAGTA at -31 (score 5.9). Genes: yebG (Ssed_2486): SOS regulon DNA damage-inducible protein; yebR (Ssed_2485): COG1956, GAF domain-containing protein.
- dinB. Site: TACTGTTTAAATATACAGTA at -56 (score 6). Genes: dinB (Ssed_3422): DNA polymerase IV (EC 2.7.7.7).
- recG. Site: ATATGTATATAAACACAGTG at -71 (score 4.5). Genes: recG (Ssed_0329): ATP-dependent DNA helicase RecG (EC 3.6.1.-).
